Pathway: lipid IV(A) biosynthesis
Organism: Syntrophobacter fumaroxidans (strain DSM 10017 / MPOB)

Class: Glycolipid biosynthesis

Sub-pathway: lipid IV(A) from (3R)-3-hydroxytetradecanoyl-[acyl-carrier-protein] and UDP-N-acetyl-alpha-D-glucosamine
Step 1 of 6: Acyl-[acyl-carrier-protein]--UDP-N-acetylglucosamine O-acyltransferase, gene lpxA (Sfum_3749), UniProt A0LPR7, EC 2.3.1.129
  a (3R)-hydroxyacyl-[ACP] + UDP-N-acetyl-alpha-D-glucosamine = a UDP-3-O-[(3R)-3-hydroxyacyl]-N-acetyl-alpha-D-glucosamine + holo-[ACP] [RHEA:67812]
  Location: Cytoplasm
  Function: Involved in the biosynthesis of lipid A, a phosphorylated glycolipid that anchors the lipopolysaccharide to the outer membrane of the cell.
  Evidence for the pathway: by sequence model
Step 6 of 6: Tetraacyldisaccharide 4'-kinase, gene lpxK (Sfum_0346), UniProt A0LF44, EC 2.7.1.130
  a lipid A disaccharide + ATP = a lipid IVA + ADP + H(+) [RHEA:67840]
  Evidence for the pathway: by sequence model
